Reaction: Phosphatidylethanolamine(16:1(9Z)/22:6(4Z,7Z,10Z,13Z,16Z,19Z)) (MNXM1093864) + CoA (MNXM727276) = (4Z,7Z,10Z,13Z,16Z,19Z)-docosahexaenoyl-CoA (MNXM1104405) + a 1-acyl-sn-glycero-3-phosphoethanolamine (n-C16:1) (MNXM6601)
Not balanced or not checked.
Compounds:
- Phosphatidylethanolamine(16:1(9Z)/22:6(4Z,7Z,10Z,13Z,16Z,19Z)) (MNXM1093864; biggM:pe1619Z226n3)
- CoA (MNXM727276; chebi:57287), C21H32N7O16P3S, charge -4, SMILES CC(C)(COP(=O)([O-])OP(=O)([O-])OC[C@H]1O[C@@H](N2C=NC3=C2N=CN=C3N)[C@H](O)[C@@H]1OP(=O)([O-])[O-])[C@@H](O)C(=O)NCCC(=O)NCCS
- (4Z,7Z,10Z,13Z,16Z,19Z)-docosahexaenoyl-CoA (MNXM1104405; chebi:74298), C43H62N7O17P3S, charge -4, SMILES CC/C=C\C/C=C\C/C=C\C/C=C\C/C=C\C/C=C\CCC(=O)SCCNC(=O)CCNC(=O)[C@H](O)C(C)(C)COP(=O)([O-])OP(=O)([O-])OC[C@H]1O[C@@H](N2C=NC3=C2N=CN=C3N)[C@H](O)[C@@H]1OP(=O)([O-])[O-]
- a 1-acyl-sn-glycero-3-phosphoethanolamine (n-C16:1) (MNXM6601; metacycM:CPD0-2151), C21H42NO7P, charge 0, SMILES CCCCCCCCC=CCCCCCC(=O)OC[C@@H](O)COP(=O)([O-])OCC[NH3+]

The same reaction in each source database:
- BiGG: Coenzyme A + Phosphatidylethanolamine(16:1(9Z)/22:6(4Z,7Z,10Z,13Z,16Z,19Z)) = Cervonyl coenzyme A + 1-Acyl-sn-glycero-3-phosphoethanolamine (n-C16:1)

Names: 2-lysophosphatidylethanolamine O-acyl transferase (16:1(9Z)/22:6(4Z,7Z,10Z,13Z,16Z,19Z))

Source identifiers: BiGG LPEAT_HDE_DHA_sn2_c
MetaNetX MNXR159373
